iodoresiniferatoxin
Sus scrofa, Comparative Toxicogenomics Database, MeSH C468130

Interactions in context:
- iodoresiniferatoxin inhibits the reaction [Sodium affects the reaction [TRPV1 protein results in increased abundance of Calcium]] (PMID 18230619)
